A KEGG ortholog group

Functional classification
* KEGG Orthology (KO) > Not Included in Pathway or Brite > Poorly characterized > Function unknown

This ortholog is uncharacterized protein.
KEGG ortholog K09915

Genes in model organisms
* Escherichia coli K-12 MG1655: yceH
* Pseudomonas aeruginosa PAO1: PA3453

Cross-references
* COG: COG3132
